Organism: Homo sapiens

Regulation collected from pathway and interaction resources:
1. FOXP3 (Forkhead box protein P3) regulates transcription of [this gene product] [HTRIdb; PMID 20554955]

Intercellular roles and location: intracellular

Target: ARHGEF35
Identifier: A5YM69
Protein name: Rho guanine nucleotide exchange factor 35